RHEA:26077: methanesulfonate monooxygenase (NADH)

Enzyme classification: EC 1.14.13.111, methanesulfonate monooxygenase (NADH)
Equation: methanesulfonate + NADH + O2 = sulfite + formaldehyde + NAD(+) + H2O
Left side:
- methanesulfonate: CHEBI:25224; formula CH3O3S, charge -1; SMILES CS(=O)(=O)[O-]
- NADH [NADH(2−)]: CHEBI:57945; formula C21H27N7O14P2, charge -2; SMILES NC(=O)C1=CN([C@@H]2O[C@H](COP(=O)([O-])OP(=O)([O-])OC[C@H]3O[C@@H](n4cnc5c(N)ncnc54)[C@H](O)[C@@H]3O)[C@@H](O)[C@H]2O)C=CC1
- O2 [dioxygen]: CHEBI:15379; formula O2, charge 0; SMILES O=O
Right side:
- sulfite: CHEBI:17359; formula O3S, charge -2; SMILES O=S([O-])[O-]
- formaldehyde: CHEBI:16842; formula CH2O, charge 0; SMILES C=O
- NAD(+) [NAD(1−)]: CHEBI:57540; formula C21H26N7O14P2, charge -1; SMILES NC(=O)c1ccc[n+]([C@@H]2O[C@H](COP(=O)([O-])OP(=O)([O-])OC[C@H]3O[C@@H](n4cnc5c(N)ncnc54)[C@H](O)[C@@H]3O)[C@@H](O)[C@H]2O)c1
- H2O [water]: CHEBI:15377; formula H2O, charge 0; SMILES O
Reaction SMILES (left to right): CS(=O)(=O)[O-].NC(=O)C1=CN([C@@H]2O[C@H](COP(=O)([O-])OP(=O)([O-])OC[C@H]3O[C@@H](N4C=NC5=C4N=CN=C5N)[C@H](O)[C@@H]3O)[C@@H](O)[C@H]2O)C=CC1.O=O>>O=S([O-])[O-].[H]C([H])=O.NC(=O)C1=CC=C[N+]([C@@H]2O[C@H](COP(=O)([O-])OP(=O)([O-])OC[C@H]3O[C@@H](N4C=NC5=C4N=CN=C5N)[C@H](O)[C@@H]3O)[C@@H](O)[C@H]2O)=C1.[H]O[H]
Status: approved, chemically balanced.
Gene Ontology function: GO:0018648 methanesulfonate monooxygenase activity
Cross-references: MetaCyc RXN-9770; KEGG R09513

Enzymes curated in Swiss-Prot (4 proteins, 1 organisms):
- Methylosulfonomonas methylovora: msmC, Methanesulfonate monooxygenase ferredoxin subunit (P70752; experimental; PMID:8932698); msmA, Methanesulfonate monooxygenase hydroxylase subunit alpha (Q9X404; experimental; PMID:10903510, PMID:17169571, PMID:8932698); msmB, Methanesulfonate monooxygenase hydroxylase subunit beta (Q9X405; experimental; PMID:10903510, PMID:17169571, PMID:8932698); msmD, Putative methanesulfonate monooxygenase ferredoxin reductase subunit (Q9X406; experimental; PMID:8932698)

Literature: PMID:8932698, PMID:10094704
